Organism: Homo sapiens

Ligands in cell-cell communication lists:
- Indomethacin: listed by MetaLinksDB; metabolite inhibition; score 796; metabolite activation

Receptor: ABCC6
Protein name: ATP-binding cassette sub-family C member 6